Left side:
- (5R)-albaflavenol: CHEBI:51479; formula C15H24O, charge 0; SMILES CC1=C2[C@H](O)C[C@H](C)[C@]23CC[C@@H](C3)C1(C)C
- O2 [dioxygen]: CHEBI:15379; formula O2, charge 0; SMILES O=O
- 2 x reduced [2Fe-2S]-[ferredoxin]: GENERIC:10001; reactive part [2Fe-2S](1+) (CHEBI:33738)
- 2 x H(+) [hydron]: CHEBI:15378; formula H, charge 1; SMILES [H+]
Right side:
- albaflavenone: CHEBI:51460; formula C15H22O, charge 0; SMILES CC1=C2C(=O)C[C@H](C)[C@]23CC[C@@H](C3)C1(C)C
- 2 x oxidized [2Fe-2S]-[ferredoxin]: GENERIC:10000; reactive part [2Fe-2S](2+) (CHEBI:33737)
- 2 x H2O [water]: CHEBI:15377; formula H2O, charge 0; SMILES O
Reaction SMILES (left to right): [H][C@]12CC[C@]3(C1)/C(=C(/C)C2(C)C)[C@H](O)C[C@@H]3C.S1[Fe]S[Fe+]1.S1[Fe]S[Fe+]1.O=O.[H+].[H+]>>[H][C@]12CC[C@]3(C1)/C(=C(/C)C2(C)C)C(=O)C[C@@H]3C.S1[Fe+]S[Fe+]1.S1[Fe+]S[Fe+]1.[H]O[H].[H]O[H]
Status: approved, chemically balanced.

Enzymes curated in Swiss-Prot (1 proteins, 1 organisms):
- Streptomyces coelicolor (strain ATCC BAA-471 / A3(2) / M145): SCO5223, Bifunctional albaflavenone monooxygenase/terpene synthase (Q9K498; physiological direction left-to-right; experimental; PMID:18234666)

Literature: PMID:18234666

These participants make up RHEA:25988: (5R)-albaflavenol + 2 reduced [2Fe-2S]-[ferredoxin] + O2 + 2 H(+) = albaflavenone + 2 oxidized [2Fe-2S]-[ferredoxin] + 2 H2O
Cross-references: MetaCyc RXN-9353; KEGG R08854
Comment: RHEA:25988 part of RHEA:32439 (case 2).
